A KEGG ortholog group

## Functional classification
* KEGG Orthology (KO) > Not Included in Pathway or Brite > Unclassified: signaling and cellular processes > Signaling proteins

Name of this ortholog: apolipoprotein B receptor
KEGG ortholog K27903
Symbol: APOBR

## Genes in model organisms
* Homo sapiens (human): APOBR
* Mus musculus (house mouse): Apobr
* Rattus norvegicus (rat): Apobr

## Cross-references
* GO: 0030229

## References
* Brown ML et al. A macrophage receptor for apolipoprotein B48: cloning, expression, and atherosclerosis. Proc Natl Acad Sci U S A 97:7488-93 (2000) PMID:10852956
